Functional roles, each with the reactions it catalyses.

1,3-propanediol dehydrogenase (EC 1.1.1.202)
  NAD + 1,3-Propanediol <=> NADH + H+ + 3-Hydroxypropanal (rxn02235)
Dihydroxyacetone kinase, ATP-dependent (EC 2.7.1.29)
  ATP + Glycerone <=> ADP + H+ + Glycerone-phosphate (rxn00744)
Glycerol dehydrogenase (EC 1.1.1.6)
  NAD + Glycerol <=> NADH + H+ + Glycerone (rxn00762)
Glycerol dehydratase large subunit (EC 4.2.1.30)
  Glycerol => H2O + 3-Hydroxypropanal (rxn00768)
  Glycerol => H2O + Lactaldehyde (rxn00769)
Glycerol dehydratase medium subunit (EC 4.2.1.30)
  Glycerol => H2O + 3-Hydroxypropanal (rxn00768)
  Glycerol => H2O + Lactaldehyde (rxn00769)
Glycerol dehydratase small subunit (EC 4.2.1.30)
  Glycerol => H2O + 3-Hydroxypropanal (rxn00768)
  Glycerol => H2O + Lactaldehyde (rxn00769)
Glycerol uptake facilitator protein
  Glycerol [inside] <=> Glycerol [outside] (rxn05581)

The SEED subsystem above is Glycerol fermenation to 1,3-propanediol.
Class: Carbohydrates > Sugar alcohols